neocasomorphin + H2O = neocasomorphin-(1-5) + L-isoleucine
Rhea reaction RHEA:63600

Left side:
- neocasomorphin [neocasomorphin(1−)]: CHEBI:147417; formula C35H51N6O10, charge -1; SMILES CC[C@H](C)[C@H](NC(=O)[C@@H]1CCCN1C(=O)[C@H](CCC(=O)[O-])NC(=O)[C@@H](NC(=O)[C@@H]1CCCN1C(=O)[C@@H]([NH3+])Cc1ccc(O)cc1)C(C)C)C(=O)[O-]
- H2O [water]: CHEBI:15377; formula H2O, charge 0; SMILES O
Right side:
- neocasomorphin-(1-5) [beta-casochemotide-1(1−)]: CHEBI:147418; formula C29H40N5O9, charge -1; SMILES CC(C)[C@H](NC(=O)[C@@H]1CCCN1C(=O)[C@@H]([NH3+])Cc1ccc(O)cc1)C(=O)N[C@@H](CCC(=O)[O-])C(=O)N1CCC[C@H]1C(=O)[O-]
- L-isoleucine [L-isoleucine zwitterion]: CHEBI:58045; formula C6H13NO2, charge 0; SMILES CC[C@H](C)[C@H]([NH3+])C(=O)[O-]
Reaction SMILES (left to right): CC[C@H](C)[C@H](NC(=O)[C@@H]1CCCN1C(=O)[C@H](CCC(=O)[O-])NC(=O)[C@@H](NC(=O)[C@@H]1CCCN1C(=O)[C@@H]([NH3+])CC1=CC=C(O)C=C1)C(C)C)C(=O)[O-].[H]O[H]>>CC(C)[C@H](NC(=O)[C@@H]1CCCN1C(=O)[C@@H]([NH3+])CC1=CC=C(O)C=C1)C(=O)N[C@@H](CCC(=O)[O-])C(=O)N1CCC[C@H]1C(=O)[O-].CC[C@H](C)[C@H]([NH3+])C(=O)[O-]
Status: approved, chemically balanced.

Enzymes curated in Swiss-Prot (1 proteins, 1 organisms):
- Homo sapiens (Human): ACE2, Angiotensin-converting enzyme 2 (Q9BYF1; physiological direction left-to-right; experimental; PMID:11815627)

Literature: PMID:11815627
